Relations of Homo sapiens PLA2G4D in Comparative Toxicogenomics Database, through Pathway Commons
Gene-to-gene relations here were derived automatically, often by joining two papers through a shared chemical. They need not mean that one gene acts on the other.

PLA2G4D has its expression controlled by ESR2 [PMID 20404318].
PLA2G4D is affected by 17beta-estradiol [PMID 20404318, 31614463]; 2,3,7,8-tetrachlorodibenzodioxine [PMID 23152189]; Aflatoxin B2 alpha [PMID 30157460]; Arsenic [PMID 25304211, 32525701]; Lactic Acid [PMID 30851411]; N(alpha)-methyl-L-tryptophan [PMID 31054353]; Resveratrol [PMID 23557933]; benzo[a]pyrene [PMID 27901495]; triclosan [PMID 30510588].